MNXR105292: Igg hc

Reaction: 900 GDP (MNXM1103285) [side 1] + 451 diphosphate (MNXM11) [side 1] + Igg hc (MNXM164842) [side 2] + ADP (MNXM40333) [side 1] + 451 AMP (MNXM728294) [side 1] + 901 phosphate (MNXM9) [side 1] = 900 GTP (MNXM1103553) [side 1] + 24 L-alanine (MNXM1105732) [side 1] + 32 L-leucine (MNXM1106761) [side 1] + 10 L-histidine (MNXM1107769) [side 1] + 19 L-asparagine (MNXM1107821) [side 1] + 35 L-proline (MNXM114) [side 1] + 36 L-lysine (MNXM1364268) [side 1] + 17 L-aspartate (MNXM1364497) [side 1] + 38 L-threonine (MNXM142) [side 1] + 43 L-valine (MNXM199) [side 1] + 31 glycine (MNXM29) [side 1] + 18 L-glutamine (MNXM37) [side 1] + 452 ATP (MNXM3) [side 1] + 7 L-isoleucine (MNXM728337) [side 1] + 53 L-serine (MNXM737787) [side 1] + 11 L-cysteine (MNXM738068) [side 1] + 5 L-methionine (MNXM738804) [side 1] + 8 L-arginine (MNXM739527) [side 1] + 20 L-glutamate (MNXM741173) [side 1] + 9 L-tryptophan (MNXM741553) [side 1] + 13 L-phenylalanine (MNXM741664) [side 1] + 22 L-tyrosine (MNXM76) [side 1] + 901 H2O (WATER) [side 1]
Not balanced or not checked. Transport between compartments.
Compounds:
- GDP (MNXM1103285; chebi:58189), C10H12N5O11P2, charge -3, SMILES NC1=NC2=C(N=CN2[C@@H]2O[C@H](COP(=O)([O-])OP(=O)([O-])[O-])[C@@H](O)[C@H]2O)C(=O)N1
- diphosphate (MNXM11; chebi:33019), HO7P2, charge -3, SMILES [H]OP(=O)([O-])OP(=O)([O-])[O-]
- Igg hc (MNXM164842; biggM:igg_hc)
- ADP (MNXM40333; chebi:456216), C10H12N5O10P2, charge -3, SMILES NC1=NC=NC2=C1N=CN2[C@@H]1O[C@H](COP(=O)([O-])OP(=O)([O-])[O-])[C@@H](O)[C@H]1O
- AMP (MNXM728294; chebi:456215), C10H12N5O7P, charge -2, SMILES NC1=NC=NC2=C1N=CN2[C@@H]1O[C@H](COP(=O)([O-])[O-])[C@@H](O)[C@H]1O
- phosphate (MNXM9; chebi:43474), HO4P, charge -2, SMILES [H]OP(=O)([O-])[O-]
- GTP (MNXM1103553; chebi:37565), C10H12N5O14P3, charge -4, SMILES NC1=NC2=C(N=CN2[C@@H]2O[C@H](COP(=O)([O-])OP(=O)([O-])OP(=O)([O-])[O-])[C@@H](O)[C@H]2O)C(=O)N1
- L-alanine (MNXM1105732; chebi:57972), C3H7NO2, charge 0, SMILES C[C@H]([NH3+])C(=O)[O-]
- L-leucine (MNXM1106761; chebi:57427), C6H13NO2, charge 0, SMILES CC(C)C[C@H]([NH3+])C(=O)[O-]
- L-histidine (MNXM1107769; chebi:57595), C6H9N3O2, charge 0, SMILES [NH3+][C@@H](CC1=CNC=N1)C(=O)[O-]
- L-asparagine (MNXM1107821; chebi:58048), C4H8N2O3, charge 0, SMILES NC(=O)C[C@H]([NH3+])C(=O)[O-]
- L-proline (MNXM114; chebi:60039), C5H9NO2, charge 0, SMILES O=C([O-])[C@@H]1CCC[NH2+]1
- L-lysine (MNXM1364268; chebi:32551), C6H15N2O2, charge 1, SMILES [NH3+]CCCC[C@H]([NH3+])C(=O)[O-]
- L-aspartate (MNXM1364497; chebi:29991), C4H6NO4, charge -1, SMILES [NH3+][C@@H](CC(=O)[O-])C(=O)[O-]
- L-threonine (MNXM142; chebi:57926), C4H9NO3, charge 0, SMILES C[C@@H](O)[C@H]([NH3+])C(=O)[O-]
- L-valine (MNXM199; chebi:57762), C5H11NO2, charge 0, SMILES CC(C)[C@H]([NH3+])C(=O)[O-]
- glycine (MNXM29; chebi:57305), C2H5NO2, charge 0, SMILES [NH3+]CC(=O)[O-]
- L-glutamine (MNXM37; chebi:58359), C5H10N2O3, charge 0, SMILES NC(=O)CC[C@H]([NH3+])C(=O)[O-]
- ATP (MNXM3; chebi:30616), C10H12N5O13P3, charge -4, SMILES NC1=NC=NC2=C1N=CN2[C@@H]1O[C@H](COP(=O)([O-])OP(=O)([O-])OP(=O)([O-])[O-])[C@@H](O)[C@H]1O
- L-isoleucine (MNXM728337; chebi:58045), C6H13NO2, charge 0, SMILES CC[C@H](C)[C@H]([NH3+])C(=O)[O-]
- L-serine (MNXM737787; chebi:33384), C3H7NO3, charge 0, SMILES [NH3+][C@@H](CO)C(=O)[O-]
- L-cysteine (MNXM738068; chebi:35235), C3H7NO2S, charge 0, SMILES [NH3+][C@@H](CS)C(=O)[O-]
- L-methionine (MNXM738804; chebi:57844), C5H11NO2S, charge 0, SMILES CSCC[C@H]([NH3+])C(=O)[O-]
- L-arginine (MNXM739527; chebi:32682), C6H15N4O2, charge 1, SMILES NC(=[NH2+])NCCC[C@H]([NH3+])C(=O)[O-]
- L-glutamate (MNXM741173; chebi:29985), C5H8NO4, charge -1, SMILES [NH3+][C@@H](CCC(=O)[O-])C(=O)[O-]
- L-tryptophan (MNXM741553; chebi:57912), C11H12N2O2, charge 0, SMILES [NH3+][C@@H](CC1=CNC2=C1C=CC=C2)C(=O)[O-]
- L-phenylalanine (MNXM741664; chebi:58095), C9H11NO2, charge 0, SMILES [NH3+][C@@H](CC1=CC=CC=C1)C(=O)[O-]
- L-tyrosine (MNXM76; chebi:58315), C9H11NO3, charge 0, SMILES [NH3+][C@@H](CC1=CC=C(O)C=C1)C(=O)[O-]
- H2O (WATER; mnx:WATER), H2O, charge 0, SMILES [H]O[H]

The same reaction in each source database:
- BiGG igg_hc (Igg hc): ADP C10H12N5O10P2 [cytosol] + 451 AMP C10H12N5O7P [cytosol] + 900 GDP C10H12N5O11P2 [cytosol] + 901 H+ [cytosol] + 901 Phosphate [cytosol] + 451 Diphosphate [cytosol] + Igg hc[r] [endoplasmic reticulum] = 24 L-Alanine [cytosol] + 8 L-Arginine [cytosol] + 19 L-Asparagine [cytosol] + 17 L-Aspartate [cytosol] + 452 ATP C10H12N5O13P3 [cytosol] + 11 L-Cysteine [cytosol] + 18 L-Glutamine [cytosol] + 20 L-Glutamate [cytosol] + 31 Glycine [cytosol] + 900 GTP C10H12N5O14P3 [cytosol] + 901 H2O H2O [cytosol] + 10 L-Histidine [cytosol] + 7 L-Isoleucine [cytosol] + 32 L-Leucine [cytosol] + 36 L-Lysine [cytosol] + 5 L-Methionine [cytosol] + 13 L-Phenylalanine [cytosol] + 35 L-Proline [cytosol] + 53 L-Serine [cytosol] + 38 L-Threonine [cytosol] + 9 L-Tryptophan [cytosol] + 22 L-Tyrosine [cytosol] + 43 L-Valine [cytosol]
